# BANF1 (barrier to autointegration nuclear assembly factor 1)

Organism: Homo sapiens
Source: CollecTRI2
Regulator class: candidate transcription cofactor
Content: signed links from curated resources and from text mining of abstracts (ExTRI2); counts in brackets are statements of an increase or a decrease

Activated targets (11):
- ARID2 (AT-rich interaction domain 2): ExTRI2; PMID 32348751
- BRD7 (bromodomain containing 7): ExTRI2; PMID 32348751
- CIITA (class II major histocompatibility complex transactivator): ExTRI2; PMID 25862816
- CSF1 (colony stimulating factor 1): ExTRI2 (2 up, 0 down); PMID 11509180, 34225493
- IFITM3 (interferon induced transmembrane protein 3): ExTRI2; PMID 12192045
- IFNGR1 (interferon gamma receptor 1): ExTRI2; PMID 35127252
- NFIB (nuclear factor I B): ExTRI2; PMID 36313423, 23933087
- NOTCH1 (notch receptor 1): ExTRI2; PMID 33323379, 35022313
- PBRM1 (polybromo 1): ExTRI2; PMID 32348751
- POU3F4 (POU class 3 homeobox 4): ExTRI2; PMID 36313423, 23933087
- TARDBP (TAR DNA binding protein): ExTRI2 (2 up, 0 down); PMID 37739033

Repressed targets (17):
- CD4 (CD4 molecule): ExTRI2 (0 up, 3 down); PMID 19180471
- FOXL2 (forkhead box L2): ExTRI2; PMID 22544055
- HCFC1 (host cell factor C1): ExTRI2; PMID 24945635
- IL12RB2 (interleukin 12 receptor subunit beta 2): ExTRI2; PMID 17304212
- S100A9 (S100 calcium binding protein A9): ExTRI2 (0 up, 3 down); PMID 23664529
- RSAD2 (radical S-adenosyl methionine domain containing 2): ExTRI2; PMID 32156810
- ISG15 (ISG15 ubiquitin like modifier): ExTRI2; PMID 32156810
- PRKDC (protein kinase, DNA-activated, catalytic subunit): ExTRI2; PMID 33660778
- SMARCB1 (SWI/SNF related BAF chromatin remodeling complex subunit B1): ExTRI2; PMID 34078620
- SOX2 (SRY-box transcription factor 2): ExTRI2; PMID 34753942
- NANOG (Nanog homeobox): ExTRI2 (1 up, 1 down); PMID 33323379, 34753942
- OAS2 (2'-5'-oligoadenylate synthetase 2): ExTRI2; PMID 32156810
- RHO (rhodopsin): ExTRI2; PMID 12215455
- IFIT1 (interferon induced protein with tetratricopeptide repeats 1): ExTRI2; PMID 32156810
- CRX (cone-rod homeobox): ExTRI2; PMID 12215455
- JUN (Jun proto-oncogene, AP-1 transcription factor subunit): ExTRI2; PMID 23664529
- CCND3 (cyclin D3): ExTRI2; PMID 17519288

Targets with no sign in the literature, given a positive sign by the database's default rules (18):
- IL3 (interleukin 3): ExTRI2; PMID 21831442
- DLD (dihydrolipoamide dehydrogenase): ExTRI2; PMID 24717229
- TBX21 (T-box transcription factor 21): ExTRI2; PMID 25253772
- TLR3 (toll like receptor 3): ExTRI2; PMID 25960866
- DPF2 (double PHD fingers 2): ExTRI2; PMID 29429572
- DPF3 (double PHD fingers 3): ExTRI2; PMID 36499617, 34390653
- CYP2D6 (cytochrome P450 family 2 subfamily D member 6 (gene/pseudogene)): ExTRI2; PMID 30016542
- PARP1 (poly(ADP-ribose) polymerase 1): ExTRI2; PMID 31796734, 33660778
- IFNG (interferon gamma): ExTRI2; PMID 25253772
- PAX7 (paired box 7): ExTRI2; PMID 35217218
- CYP2E1 (cytochrome P450 family 2 subfamily E member 1): ExTRI2; PMID 30016542
- CD274 (CD274 molecule): ExTRI2; PMID 31630044
- SMARCA2 (SWI/SNF related BAF chromatin remodeling complex subunit ATPase 2): ExTRI2; PMID 35699097
- SOX11 (SRY-box transcription factor 11): ExTRI2; PMID 23933087
- LEMD2 (LEM domain nuclear envelope protein 2): ExTRI2; PMID 32494070
- TFF1 (trefoil factor 1): ExTRI2; PMID 23675462
- UBE2S (ubiquitin conjugating enzyme E2 S): ExTRI2; PMID 25969425
- PDX1 (pancreatic and duodenal homeobox 1): ExTRI2; PMID 36044849
